Organism: Homo sapiens

Regulation collected from pathway and interaction resources:
- PPM1D (Protein phosphatase 1D) inhibits [this gene product] [SPIKE; PMID 17939684]
- MITF (Microphthalmia-associated transcription factor) regulates transcription of [this gene product] [HOCOMOCO, JASPAR, PAZAR, DoRothEA confidence C; PMID 21258399]
- RUNX3 (Runt-related transcription factor 3) induces transcription of [this gene product] [ExTRI, NTNU.Curated; PMID 21586669]
- SMARCA4 (SWI/SNF-related matrix-associated actin-dependent regulator of chromatin subfamily A member 4) regulates transcription of [this gene product] [PAZAR; PMID 19505939]
- USF2 (Upstream stimulatory factor 2) induces transcription of [this gene product] [ENCODE-proximal, ExTRI, HOCOMOCO, JASPAR, NTNU.Curated, ReMap, DoRothEA confidence C; PMID 23653383]
- Binding partners, no direction known: [this gene product] [HPRD, HuRI; PMID 16189514]; ARFIP2 [HuRI, IntAct; PMID 21516116, 25416956]; COQ8A [HINT, HuRI, IntAct; PMID 25910212, 25416956, 31515488, 32296183]; DIABLO [HINT, HuRI, IntAct; PMID 26871637, 32296183]; GAD1 [HINT, HuRI, IntAct; PMID 26871637, 32296183]; MCEE [HINT, HuRI, IntAct; PMID 25910212, 25416956, 31515488, 32296183]; MYG1 [HuRI, IntAct; PMID 25416956, 31515488]; NDRG4 [HINT, HuRI, IntAct; PMID 26871637, 32296183]; PBX3 [HPRD, HuRI, SPIKE; PMID 16189514]; PITPNC1 [HPRD, IntAct, SPIKE; PMID 16189514, 19060904, 25416956]; PNPO [HINT, IntAct; PMID 25910212, 32296183]; PTPN9 [HuRI, IntAct; PMID 21516116, 25416956, 31515488]; SPG21 [HuRI, IntAct; PMID 21516116, 25416956, 31515488]; SSX5 [HuRI, IntAct; PMID 25416956, 29892012, 31515488]; SUCLA2 [HINT, HuRI, IntAct; PMID 26871637, 32296183]; SYT16 [HuRI, IntAct; PMID 25416956, 29892012, 31515488]

Intercellular roles and location: intracellular, ligand, transmembrane

Target: AGTRAP
Identifier: Q6RW13
Protein name: Type-1 angiotensin II receptor-associated protein